2 reactions in ModelSEED biochemistry, ordered through shared intermediates.

1. H2O + Linuron => CO2 + 3,4-Dichloroaniline + N,O-dimethylhydroxylamine
  unnamed reaction, rxn42147
2. NADPH + O2 + 2 H+ + 3,4-Dichloroaniline => NADP + NH3 + 3,4-dichlorocatechol
  chloroaniline dioxygenase, rxn45508

These steps belong to the MetaCyc pathway linuron degradation.
Classes: Chloroaromatic Compound Degradation; Chlorinated Compound Degradation; Aromatic Compound Degradation; Degradation/Utilization/Assimilation